Organism: Oryza sativa subsp. japonica (Rice)

Member: Leucoanthocyanidin dioxygenase 1, gene ANS1 (Os01g0372500), UniProt Q93VC3, EC 1.14.20.4
  a (2R,3S,4S)-leucoanthocyanidin + 2-oxoglutarate + O2 = a 4-H-anthocyanidin with a 3-hydroxy group + succinate + CO2 + 2 H2O [RHEA:54432]
  Cofactors: L-ascorbate, Fe(2+)
  Function: Involved in anthocyanin and protoanthocyanidin biosynthesis by catalyzing the oxidation of leucoanthocyanidins into anthocyanidins.
  Evidence for the pathway: curator inference
Member: Leucoanthocyanidin dioxygenase 2, gene ANS2 (Os06g0626700), UniProt Q67VR7, EC 1.14.20.4
  a (2R,3S,4S)-leucoanthocyanidin + 2-oxoglutarate + O2 = a 4-H-anthocyanidin with a 3-hydroxy group + succinate + CO2 + 2 H2O [RHEA:54432]
  Cofactors: L-ascorbate, Fe(2+)
  Function: Involved in anthocyanin and protoanthocyanidin biosynthesis by catalyzing the oxidation of leucoanthocyanidins into anthocyanidins.
  Evidence for the pathway: curator inference
Member: Malvidin galactosylase UGT88C3, gene UGT88C3 (Os07g0510400), UniProt A3BK75, EC 2.4.1.-
  malvidin + UDP-alpha-D-galactose => malvidin 3-O-beta-D-galactoside + UDP + H(+) [RHEA:74131] PMID:38475543
  Location: Endoplasmic reticulum. Nucleus
  Evidence for the pathway: experimental (PMID:38475543)

Pathway: anthocyanin biosynthesis (pigment biosynthesis) in Oryza sativa subsp. japonica (Rice).
